# DNA repair protein RadC
KEGG ortholog K03630
Symbol: radC

## Functional classification
  KEGG Orthology (KO) > Not Included in Pathway or Brite > Unclassified: genetic information processing > Replication and repair

## Genes in model organisms
  Escherichia coli K-12 MG1655: ykfG, yeeS, yfjY, yicR
  Bacillus subtilis subsp. subtilis 168: radC
  Pseudomonas aeruginosa PAO1: radC
  Synechocystis sp. PCC 6803: radC

## Cross-references
  COG: COG2003
